igf1rb (ZFIN:ZDB-GENE-020503-2)
GO-CAM causal activity model. Organism: Danio rerio.

Annotated activities:
- igf1rb has cysteine-type endopeptidase inhibitor activity involved in apoptotic process [genetic interaction: PMID 17332774]
- igf1rb has insulin-like growth factor binding [physical interaction: PMID 11956169]
- igf1rb acts causally upstream of or within spinal cord motor neuron differentiation [mutant phenotype: PMID 16705083]
- igf1rb acts causally upstream of or within embryonic camera-type eye development [genetic interaction: PMID 17332774]
- igf1rb acts causally upstream of or within primordial germ cell migration [mutant phenotype: PMID 17362906]
- igf1rb acts causally upstream of or within fin regeneration [mutant phenotype: PMID 20179093]
- igf1rb acts causally upstream of or within chordate embryonic development [mutant phenotype: PMID 16705083]
- igf1rb acts causally upstream of or within insulin-like growth factor receptor signaling pathway [direct assay: PMID 11956169]
- igf1rb acts causally upstream of or within camera-type eye development [mutant phenotype: PMID 16705083]
- igf1rb acts causally upstream of or within heart morphogenesis [genetic interaction: PMID 17332774]
- igf1rb acts causally upstream of or within semicircular canal morphogenesis [mutant phenotype: PMID 16705083]
- igf1rb acts causally upstream of or within heart development [mutant phenotype: PMID 16705083]
- igf1rb has protein tyrosine kinase activity [sequence similarity: PMID 11956169]
Other statements:
- igf1rb (located in membrane) [sequence similarity: PMID 11956169]